A glycan

Properties
- Mass: 1492.4 (Cer)
- Composition: (Gal)3 (Glc)1 (GlcNAc)2 (LFuc)1 (Neu5Ac)1 (Cer)1

The glycan described above: (Gal)3 (Glc)1 (GlcNAc)2 (LFuc)1 (Neu5Ac)1 (Cer)1
KEGG glycan G04541

Cross-references
- CCSD
- GlyTouCan: G45561WU
- JCGGDB: JCGG-STR003131
